phosphatidylinositol 4-phosphate
organism not stated, Comparative Toxicogenomics Database, MeSH C037178

Interactions in context:
- KCNQ3 protein binds to phosphatidylinositol 4-phosphate (PMID 34509475)
